A biochemical reaction

[Equation]
(13S,14R)-13-O-Acetyl-1-hydroxy-cis-N-methylcanadine + [Reduced NADPH---hemoprotein reductase] + Oxygen <=> (13S,14R)-13-O-Acetyl-1,8-dihydroxy-cis-N-methylcanadine + [Oxidized NADPH---hemoprotein reductase] + H2O

[Compounds]
H2O (C00001, H2O)
Oxygen (C00007, O2)
[Reduced NADPH---hemoprotein reductase] (C03024)
[Oxidized NADPH---hemoprotein reductase] (C03161)
(13S,14R)-13-O-Acetyl-1-hydroxy-cis-N-methylcanadine (C21588, C23H26NO7)
(13S,14R)-13-O-Acetyl-1,8-dihydroxy-cis-N-methylcanadine (C21589, C23H26NO8)

[Substrate-product pairs]
(13S,14R)-13-O-Acetyl-1-hydroxy-cis-N-methylcanadine / (13S,14R)-13-O-Acetyl-1,8-dihydroxy-cis-N-methylcanadine (RC03497)

[Pathways]
Isoquinoline alkaloid biosynthesis (map00950)
Metabolic pathways (map01100)
Biosynthesis of secondary metabolites (map01110)

[Modules]
Noscapine biosynthesis, (S)-reticuline => noscapine (M00946)

The reaction described above: (13S,14R)-13-O-acetyl-1-hydroxy-N-methylcanadine 8-hydroxylase,[reduced NADPH---hemoprotein reductase]:oxygen oxidoreductase (8-hydroxylating)
KEGG reaction R11690

[Enzymes]
(13S,14R)-13-O-acetyl-1-hydroxy-N-methylcanadine 8-hydroxylase (EC 1.14.14.167)

[Orthologs]
(13S,14R)-13-O-acetyl-1-hydroxy-N-methylcanadine 8-hydroxylase (CYP82X1, K22096)

[Comment]
1-hydroxy-13-O-acetyl-N-methylcanadine 8-hydroxylase
